iCHOv1_DG44: Ubiquinone Biosynthesis
Organism: Cricetulus griseus
10 reactions and 1 gene.
The model file names no subsystems; reactions are grouped by the subsystem or pathway that their identifiers have in BiGG, VMH, KEGG or MetaCyc, so a group may be only a fragment of its pathway.

1. 3  4 hydroxyphenyl  lactate formation, EC 1.1.1.237, 1.1.1.222
   3-(4-Hydroxyphenyl)pyruvate + H+ + NADH → 3 4 Hydroxyphenyl lactate + NAD+  (mitochondria)

2. 4 hydroxycinnamate formation, EC 4.2.1.-
   3 4 Hydroxyphenyl lactate → Trans 4 Hydroxycinnamate + H2O  (mitochondria)

3. P coumaroyl CoA formation, EC 6.2.1.12
   Trans 4 Hydroxycinnamate + ATP + CoA → AMP + P coumaroyl CoA C30H38N7O18P3S1 + Diphosphate  (mitochondria)

4. 4 hydroxybenzoyl CoA formation
   CoA + P coumaroyl CoA C30H38N7O18P3S1 + H2O + NAD+ → 4 hydroxybenoyl CoA + Acetyl-CoA + H+ + NADH  (mitochondria)

5. 4 hydroxybenzoate formation, EC 3.1.2.23
   4 hydroxybenoyl CoA + H2O → 4-Hydroxybenzoate + CoA + H+  (mitochondria)

6. Hydroxybenzoate Decaprenyltransferase, EC 2.5.1.39
   4-Hydroxybenzoate + All trans Decaprenyl diphosphate → 3-Decaprenyl-4-hydroxybenzoate + Diphosphate  (mitochondria)
   Genes: Coq2

7. Hydroxylation of 3-Decaprenyl-4-hydroxybenzoate (NADH)
   3-Decaprenyl-4-hydroxybenzoate + H+ + NADH + O2 → 3-Decaprenyl-4,5-dihdydroxybenzoate + H2O + NAD+  (mitochondria)

8. Hydroxylation of 3-Decaprenyl-4-hydroxybenzoate (NADPH)
   3-Decaprenyl-4-hydroxybenzoate + H+ + NADPH + O2 → 3-Decaprenyl-4,5-dihdydroxybenzoate + H2O + NADP+  (mitochondria)

9. Ubiquinone biosynthesis methyltransferase COQ5
   2-Decaprenyl-6-methoxy-1,4-benzoquinone + S-Adenosyl-L-methionine → 2-Decaprenyl-3-methyl-6-methoxy-1,4-benzoquinone + S-Adenosyl-L-homocysteine + H+  (mitochondria)

10. 3-Decaprenyl-4-hydroxy-5-methoxybenzoate  decarboxylation, EC 4.1.1
   3-Decaprenyl-4-hydroxy-5-methoxybenzoate + H+ → 2-Decaprenyl-6-methoxyphenol + CO2  (mitochondria)